Pathway: UMP biosynthesis via de novo pathway
Organism: Mycobacterium marinum (strain ATCC BAA-535 / M)

Class: Pyrimidine metabolism

Sub-pathway: (S)-dihydroorotate from bicarbonate
Step 2 of 3: Aspartate carbamoyltransferase catalytic subunit, gene pyrB (MMAR_2195), UniProt B2HNE6, EC 2.1.3.2
  carbamoyl phosphate + L-aspartate = N-carbamoyl-L-aspartate + phosphate + H(+) [RHEA:20013]
  Evidence for the pathway: by sequence model

Sub-pathway: orotate from (S)-dihydroorotate (quinone route)
Step 1 of 1: Dihydroorotate dehydrogenase (quinone), gene pyrD (MMAR_3120), UniProt B2HFZ1, EC 1.3.5.2
  (S)-dihydroorotate + a quinone = orotate + a quinol [RHEA:30187]
  Cofactors: FMN
  Location: Cell membrane; Peripheral membrane protein
  Evidence for the pathway: by sequence model

Sub-pathway: UMP from orotate
Step 2 of 2: Orotidine 5'-phosphate decarboxylase, gene pyrF (MMAR_2200), UniProt B2HP45, EC 4.1.1.23
  orotidine 5'-phosphate + H(+) = UMP + CO2 [RHEA:11596]
  Evidence for the pathway: by sequence model
